Pathway figure: Schematic model for ZJW extracts in inhibiting 5-HTR1D and attenuating Wnt/Beta-catenin signaling pathway
Paper: Extracts of Zuo Jin Wan, a traditional Chinese medicine, phenocopies 5-HTR1D antagonist in attenuating Wnt/β-catenin signaling in colorectal cancer cells. Jielu Pan, et al. BMC Complement Altern Med. 2017;17:506. PMC5706385, Fig. 6
Possible Homo sapiens genes, matched automatically to the figure's text: LRP5, DVL3, DVL2, AXIN1, GSK3B, CTNNB1, LEF1, TCF4, MMP2, MMP7, CCND1

Caption: A schematic model for ZJW extracts in inhibiting 5-HTR1D and attenuating Wnt/β-catenin signaling pathway. Wnt/β-catenin signaling is activated by the binding of Wnt ligand to Frizzled receptor and LRP5/6 co-receptors, leading to the recruitment of Dvl and destruction complex to the membrane, which inactivates destruction complex, causing accumulated β-catenin to enter nucleus and activate target gene transcription (red arrows). 5-HTR1D may play a role in promoting the Wnt/β-catenin signaling at upper stream, leading to stabilization of β-catenin (red arrows). The effect of ZJW extracts on Wnt/β-catenin resembles that of GR127935 (GR), an antagonist of 5-HTR1D, in inhibiting (green arrows) the Wnt/β-catenin signaling through enhanced β-catenin degradation, thus prohibiting the signaling transduction
